slit1a (ZFIN:ZDB-GENE-030722-3)
GO-CAM causal activity model. Organism: Danio rerio.

Annotated activities:
- slit1a acts causally upstream of or within axon guidance [PMID 14579375]
- slit1a acts causally upstream of or within positive regulation of axon extension [PMID 16033800]
- slit1a acts causally upstream of or within cranial nerve morphogenesis [PMID 25972174]